ABCC2: innate immunity interactions
Curated in InnateDB. Organism: Homo sapiens.

- ABCC2 interacts with NFKB1 (physical association). coimmunoprecipitation, epithelial cell, embryonic kidney cell line, PMID 21988832; affinity chromatography technology, PMID 21988832
- IRF3 interacts with ABCC2 (physical association; ABCC2 dna). unspecified method, PMID 15185298; electrophoretic mobility supershift assay, liver cancer cell, PMID 15185298